Category: CICYTR (Cytokine Type 1 receptors)
Organism: Homo sapiens
Source: HPMR, subclass

Members (4):
CNTFR, CRLF1, IL11RA, IL6R